MNXR198991: S-adenosyl-L-methionine:[methyl coenzyme M reductase]-L-arginine C-5-(S)-methyltransferase

Reaction: S-adenosyl-L-homocysteine (MNXM1102167) + 5'-deoxyadenosine (MNXM1103313) + Protein-(5S)-C-methyl-L-arginine (MNXM1562489) + L-methionine (MNXM738804) + Acceptor (MNXM8975) = Reduced acceptor (MNXM1102419) + 2 S-adenosyl-L-methionine (MNXM1363767) + Protein-L-arginine (MNXM146517)
Not balanced or not checked.
Compounds:
- S-adenosyl-L-homocysteine (MNXM1102167; chebi:57856), C14H20N6O5S, charge 0, SMILES NC1=NC=NC2=C1N=CN2[C@@H]1O[C@H](CSCC[C@H]([NH3+])C(=O)[O-])[C@@H](O)[C@H]1O
- 5'-deoxyadenosine (MNXM1103313; chebi:17319), C10H13N5O3, charge 0, SMILES C[C@H]1O[C@@H](N2C=NC3=C2N=CN=C3N)[C@H](O)[C@@H]1O
- Protein-(5S)-C-methyl-L-arginine (MNXM1562489; keggC:C22396), C8H15N5O2*2, charge 0, SMILES [*]NC(=O)[C@H](CC[C@H](C)NC(=N)N)NC([*])=O
- L-methionine (MNXM738804; chebi:57844), C5H11NO2S, charge 0, SMILES CSCC[C@H]([NH3+])C(=O)[O-]
- Acceptor (MNXM8975; keggC:C00028)
- Reduced acceptor (MNXM1102419; keggC:C00030)
- S-adenosyl-L-methionine (MNXM1363767; chebi:59789), C15H23N6O5S, charge 1, SMILES C[S+](CC[C@H]([NH3+])C(=O)[O-])C[C@H]1O[C@@H](N2C=NC3=C2N=CN=C3N)[C@H](O)[C@@H]1O
- Protein-L-arginine (MNXM146517; keggC:C00613), C7H13N5O2*2, charge 0, SMILES [*]NC(=O)[C@H](CCCNC(=N)N)NC([*])=O
EC numbers: 2.1.1.379 ([methyl coenzyme M reductase]-L-arginine C-5-methyltransferase)

The same reaction in each source database:
- KEGG R12788 (S-adenosyl-L-methionine:[methyl coenzyme M reductase]-L-arginine C-5-(S)-methyltransferase): 2 S-Adenosyl-L-methionine + Protein-L-arginine + Reduced acceptor <=> S-Adenosyl-L-homocysteine + L-Methionine + 5'-Deoxyadenosine + Protein-(5S)-C-methyl-L-arginine + Acceptor
